Pathway figure: Model for the mechanism by which BDNF enhances repair of oxidative DNA damage in neurons
Paper: BDNF and Exercise Enhance Neuronal DNA Repair by Stimulating CREB-Mediated Production of Apurinic/Apyrimidinic Endonuclease 1. Jenq-Lin Yang, et al. Neuromolecular Med. ;16(1):161-174. PMC3948322, F6
Possible Homo sapiens genes, matched automatically to the figure's text: BDNF, NTRK2, AKT1

Caption: Model for the mechanism by which BDNF enhances repair of oxidative DNA damage in neurons. Neurons generate considerable amounts of reactive oxygen species (ROS) in mitochondria (superoxide and hydrogen peroxide) which can cause oxidative damage to DNA bases. Under usual conditions, neurons express sufficient amounts of the base excision repair (BER) enzymes that repair oxidative DNA lesions (OGG1, APE1, DNA ligase and DNA polymerase β). However, when levels of excitatory synaptic activity are elevated, or during injury, aging, and neurodegenerative disease, basal levels of repair are insufficient to prevent excessive accumulation of DNA lesions. Activation of BDNF receptors (TrkB) results in activation of PI3 kinase (PI3K) which phosphorylates AKT. AKT, in turn, phosphorylates the transcription factor CREB (pCREB), which then binds to the promoter of the APE1 gene to induce the expression of APE1 and enhance BER. In addition, Ca2+ influx through ionotropic glutamate receptor channels can upregulate APE1 expression via a pathway involving calmodulin (CaM) and calmodulin-dependent protein kinase (CaMK) which phosphorylates and activates CREB (13). By upregulating APE1 and BER, environmental factors that induce BDNF expression, such as regular exercise, may increase the resistance of neurons to oxidative DNA damage
